Phosphatidylethanolamine Biosynthesis PE(11M3/13D5) (SMP0030369, PW031251)

Organism: Homo sapiens
Category: Metabolite Pathway / Metabolic

Steps
1. PC(11M3/13D5) + L-Serine => PS(11M3/13D5) + Choline; enzyme: Phosphatidylserine synthase 1 (PTDSS1); EC 2.7.8.-
2. PS(11M3/13D5) => Carbon dioxide + PE(11M3/13D5); enzyme: Phosphatidylserine decarboxylase proenzyme (PISD)
3. Ethanolamine + Adenosine triphosphate => Adenosine diphosphate + Hydrogen Ion + O-Phosphoethanolamine; enzyme: Choline kinase alpha (CHKA); EC 2.7.1.82
4. Cytidine triphosphate + O-Phosphoethanolamine => CDP-Ethanolamine + Pyrophosphate; enzyme: Ethanolamine-phosphate cytidylyltransferase (PCYT2); EC 2.7.7.14
5. CDP-Ethanolamine + DG(11M3/13D5/0:0) => Cytidine monophosphate + PE(11M3/13D5); enzyme: Choline/ethanolaminephosphotransferase 1 (CEPT1)

Linked pathways
Phosphatidylcholine Biosynthesis via PC(11M3/13D5)

Proteins
Phosphatidylserine synthase 1 (PTDSS1, P48651); Phosphatidylserine decarboxylase proenzyme (PISD, Q9UG56); Ethanolamine-phosphate cytidylyltransferase (PCYT2, Q99447); Choline/ethanolaminephosphotransferase 1 (CEPT1, Q9Y6K0); Choline kinase alpha (CHKA, P35790)

Metabolites
Adenosine diphosphate; Adenosine triphosphate; CDP-Ethanolamine; Carbon dioxide; Choline; Cytidine monophosphate; Cytidine triphosphate; DG(11M3/13D5/0:0); Ethanolamine; Hydrogen Ion; L-Serine; O-Phosphoethanolamine; PC(11M3/13D5); PE(11M3/13D5); PS(11M3/13D5); Pyrophosphate

Description
Phosphatidylethanolamines (PE) are a class of phospholipids that incorporate a phosphoric acid headgroup into a diacylglycerol backbone. They are the second most abundant phospholipid in eukaryotic cell membranes, and contrary to phosphatidylcholine, it is concentrated with phosphatidylserine in the cell membrane's inner leaflet. In Homo sapiens, there exist two phosphatidylethanolamine biosynthesis pathways. In the visualization, all enzymes that are dark green in colour are membrane-localized. The first pathway synthesizes phosphatidylethanolamine from ethanolamine via the Kennedy pathway. First, the cytosol-localized enzyme choline/ethanolamine kinase catalyzes the conversion of choline into phosphocholine. Second, choline-phosphate cytidylyltransferase, localized to the endoplasmic reticulum membrane, catalyzes the conversion of phosphocholine to CDP-choline. Last, choline/ethanolaminephosphotransferase catalyzes phosphatidylcholine biosynthesis from CDP-choline. It requires either magnesium or manganese ions as cofactors. Phosphatidylethanolamine is also synthesized from phosphatidylserine at the mitochondrial inner membrane by phosphatidylserine decarboxylase. Phosphatidylserine, itself, is synthesized using a base-exchange reaction with phosphatidylcholine. This reaction is catalyzed by phosphatidylserine synthase which is located in the endoplasmic reticulum membrane.

References
PMID 22791820, PMID 10893425, PMID 19915674, PMID 1618328, PMID 16554811, PMID 15489334, PMID 9083101, PMID 14702039